Curated chemical-gene interactions, Comparative Toxicogenomics Database
Organism: organism not stated

The compound results in increased activity of protein:
- GPR55 (PMID 28807673)

Compound: lysophosphatidylinositol (MeSH C025449)
